MNXR198244: R07875

Reaction: UDP (MNXM1102128) + Bisdemalonylsalvianin (MNXM1371429) + H(+) (MNXM1) = UDP-alpha-D-glucose (MNXM1364019) + Pelargonidin 3-O-(6-caffeoyl-beta-D-glucoside) (MNXM1368951)
Mass and charge balanced.
Compounds:
- UDP (MNXM1102128; chebi:58223), C9H11N2O12P2, charge -3, SMILES O=C1C=CN([C@@H]2O[C@H](COP(=O)([O-])OP(=O)([O-])[O-])[C@@H](O)[C@H]2O)C(=O)N1
- Bisdemalonylsalvianin (MNXM1371429; seedM:cpd09271), C36H36O18, charge 0, SMILES O=C1C=C2OC(C3=CC=C(O)C=C3)=C(O[C@@H]3O[C@H](COC(=O)/C=C/C4=CC=C(O)C(O)=C4)[C@@H](O)[C@H](O)[C@H]3O)C=C2C(O[C@@H]2O[C@H](CO)[C@@H](O)[C@H](O)[C@H]2O)=C1
- H(+) (MNXM1; mnx:PROTON), H, charge 1, SMILES [H+]
- UDP-alpha-D-glucose (MNXM1364019; chebi:58885), C15H22N2O17P2, charge -2, SMILES O=C1C=CN([C@@H]2O[C@H](COP(=O)([O-])OP(=O)([O-])O[C@H]3O[C@H](CO)[C@@H](O)[C@H](O)[C@H]3O)[C@@H](O)[C@H]2O)C(=O)N1
- Pelargonidin 3-O-(6-caffeoyl-beta-D-glucoside) (MNXM1368951; seedM:cpd15013), C30H26O13, charge 0, SMILES O=C(/C=C/C1=CC=C(O)C(O)=C1)OC[C@H]1O[C@@H](OC2=C(C3=CC=C(O)C=C3)OC3=CC(O)=CC(=O)C3=C2)[C@H](O)[C@@H](O)[C@@H]1O
EC numbers: 2.4.1.-

The same reaction in each source database:
- ModelSEED rxn07665 (R07875): UDP-glucose + Pelargonidin 3-O-(6-caffeoyl-beta-D-glucoside) = UDP + Bisdemalonylsalvianin
- ModelSEED rxn24648 (RXN-8140.c): pelargonidin 3-O-beta-D-caffeoylglucoside + UDP-GLUCOSE = UDP + Bisdemalonylsalvianin
- ModelSEED rxn24649 (RXN-8140.c.metaexp.CPD-12575): UDP-glucose + pelargonidin 3-O-beta-D-caffeoylglucoside = UDP + Bisdemalonylsalvianin
